A KEGG ortholog group

[Pathways]
- Fanconi anemia pathway (map03460)

[Functional classification]
- KEGG Orthology (KO) > Brite Hierarchies > Protein families: genetic information processing > Chromosome and associated proteins
- KEGG Orthology (KO) > Brite Hierarchies > Protein families: genetic information processing > DNA repair and recombination proteins
- Chromosome and associated proteins > Eukaryotic type > Centromeric chromatin formation proteins > Kinetochore proteins > Centromere proteins
- DNA repair and recombination proteins > Eukaryotic type > DSBR (double strand breaks repair) > FA (Fanconi anemia) pathway > FA core complex binding factors

This ortholog is centromere protein S.
KEGG ortholog K11511
Symbol: APITD1, CENPS, MHF1

[Genes in model organisms]
- Homo sapiens (human): CENPS-CORT, CENPS
- Mus musculus (house mouse): Cenps
- Saccharomyces cerevisiae (budding yeast): MHF1
- Rattus norvegicus (rat): Cenps
- Danio rerio (zebrafish): cenps
- Oryza sativa japonica (Japanese rice): 4335705

[References]
- Singh TR et al. MHF1-MHF2, a histone-fold-containing protein complex, participates in the Fanconi anemia pathway via FANCM. Mol Cell 37:879-86 (2010) doi:10.1016/j.molcel.2010.01.036
- Amano M et al. The CENP-S complex is essential for the stable assembly of outer kinetochore structure. J Cell Biol 186:173-82 (2009) doi:10.1083/jcb.200903100
